Exosome biogenesis and secretion pathway
Exosomes in Skin of Color: Dermatological Insights, Therapeutic Potential, and Clinical Realities in India. Alexander Muacevic, et al. Cureus. 2026 Jan 23;18(1). PMC12925381, F1

Schematic illustration of exosome formation within the endosomal system. Early endosomes mature into multivesicular bodies (MVBs), where intraluminal vesicles form and selectively incorporate RNA, proteins, and lipids via endosomal sorting complex required for transport (ESCRT)-dependent and ESCRT-independent mechanisms. Fusion of the MVB with the plasma membrane results in the release of exosomes into the extracellular space. Exosomes may then be taken up by recipient cells through membrane fusion, receptor-mediated endocytosis, or pinocytosis, enabling the transfer of functional molecular cargo.This is an original illustration
